MNXR153817: Transport of 15-Keto-Prostaglandin F2A, Lactate Antiport

Reaction: 15-oxoprostaglandin F2alpha (MNXM1104949) [side 1] + (S)-lactate (MNXM1371363) [side 2] = 15-oxoprostaglandin F2alpha (MNXM1104949) [side 2] + (S)-lactate (MNXM1371363) [side 1]
Mass and charge balanced. Transport between compartments.
Compounds:
- 15-oxoprostaglandin F2alpha (MNXM1104949; chebi:133409), C20H31O5, charge -1, SMILES CCCCCC(=O)/C=C/[C@@H]1[C@@H](C/C=C\CCCC(=O)[O-])[C@@H](O)C[C@H]1O
- (S)-lactate (MNXM1371363; chebi:16651), C3H5O3, charge -1, SMILES C[C@H](O)C(=O)[O-]

The same reaction in each source database:
- BiGG 15KPROSTGF2t (Transport of 15-Keto-Prostaglandin F2A, Lactate Antiport): L-Lactate [cytosol] + 15-Keto-Prostaglandin F2A [extracellular] = L-Lactate [extracellular] + 15-Keto-Prostaglandin F2A [cytosol]
- VMH 15KPROSTGF2t: L-lactate [extracellular] + 15-Keto-Prostaglandin F2A [cytosol] => L-lactate [cytosol] + 15-Keto-Prostaglandin F2A [extracellular]
